NCK1 (Homo sapiens): relations recorded in PhosphoSitePlus

NCK1 has its phosphorylation controlled by ABL1 [PMID 15951569, 16946300, 17016520, 17287340, 17360941, 17389395 and 30 more].